nitrocatechol
Homo sapiens, Comparative Toxicogenomics Database, MeSH C506350

Interactions in context:
- COMT protein results in increased methylation of nitrocatechol analog (PMID 11160877)
